MNXR204519: reaction in the MetaNetX namespace

Reaction: 7-Aminoclonazepam (MNXM118524) + 3 NADP(+) (MNXM5) + 2 H2O (WATER) = 3 H(+) (MNXM1) + clonazepam (MNXM47283) + 3 NADPH (MNXM738702)
Mass and charge balanced.

The same reaction in each source database:
- VMH CZP_NR: 3 Nicotinamide adenine dinucleotide phosphate - reduced + 3 h + Clonazepam => 2 Water + 3 Nicotinamide adenine dinucleotide phosphate + 7-Aminoclonazepam
